# dimethylsulfoniopropionate demethylase
EC 2.1.1.269
Class: Transferases > Transferring one-carbon groups > Methyltransferases
Systematic name: S,S-dimethyl-beta-propiothetin:tetrahydrofolate S-methyltransferase
Also called: dmdA (gene name); dimethylsulfoniopropionate-dependent demethylase A

Reaction
  S,S-dimethyl-beta-propiothetin + tetrahydrofolate = 3-(methylsulfanyl)propanoate + 5-methyltetrahydrofolate

Reactions in KEGG
  S,S-Dimethyl-beta-propiothetin + Tetrahydrofolate <=> 3-(Methylthio)propanoate + 5-Methyltetrahydrofolate (R10333)

Substrates
  S,S-dimethyl-beta-propiothetin; tetrahydrofolate

Products
  3-(methylsulfanyl)propanoate; 5-methyltetrahydrofolate

Pathways
  Sulfur metabolism (map00920)
  Metabolic pathways (map01100)
  Microbial metabolism in diverse environments (map01120)

Comment
  The enzyme from the marine bacteria Pelagibacter ubique and Ruegeria pomeroyi are specific towards S,S-dimethyl-beta-propiothetin. They do not demethylate glycine-betaine [1,2].

Orthologs
  dimethylsulfoniopropionate demethylase (dmdA, K17486)

History
  EC 2.1.1.269 created 2013

References
  Jansen M and Hansen TA. Tetrahydrofolate serves as a methyl acceptor in the demethylation of dimethylsulfoniopropionate in cell extracts of sulfate-reducing bacteria. Arch Microbiol 169:84-7 (1998) PMID:9396840
  Reisch CR et al. Dimethylsulfoniopropionate-dependent demethylase (DmdA) from Pelagibacter ubique  and Silicibacter pomeroyi. J Bacteriol 190:8018-24 (2008) PMID:18849431
  Schuller DJ et al. Structures of dimethylsulfoniopropionate-dependent demethylase from the marine organism Pelagabacter ubique. Protein Sci 21:289-98 (2012) PMID:22162093
